Pyrimidine metabolism in an organism that the file does not name
Subsystem of OptFlux repository model iCM925, a genome-scale metabolic model of an organism that the file does not name. It holds 61 reactions and 49 genes.

1. Cytidylate kinase (CMP) (CYTK1), EC 2.7.4.14, 2.7.4.25
   atp + cmp → adp + cdp  (cytoplasm)
   Genes: Cbei_2544 or Cbei_2764 or Cbei_4066

2. Nucleoside-diphosphate kinase (ATP:CDP) (NDPK3), EC 2.7.4.6
   atp + cdp ⇌ adp + ctp  (cytoplasm)
   Genes: Cbei_4232

3. DCTP deaminase (DCTPD2), EC 3.5.4.13
   ctp + h + h2o → nh4 + utp  (cytoplasm)
   Genes: Cbei_4595

4. CTP synthase  NH3 (CTPS1), EC 6.3.4.2
   atp + nh4 + utp → adp + ctp + 2 h + pi  (cytoplasm)
   Genes: Cbei_0398

5. Ribonucleoside triphosphate reductase  CTP (RNTR3), EC 1.17.4.2
   ctp + trdrd → dctp + h2o + trdox  (cytoplasm)
   Genes: Cbei_0068

6. CYTDK7
   cytd + dctp → cmp + dcdp + h  (cytoplasm)
   Genes: Cbei_2856 or Cbei_4512

7. Nucleoside-diphosphate kinase (ATP:dCDP) (NDPK7), EC 2.7.4.6
   atp + dcdp ⇌ adp + dctp  (cytoplasm)
   Genes: Cbei_4232

8. DCTP deaminase (DCTPD), EC 3.5.4.13
   dctp + h + h2o → dutp + nh4  (cytoplasm)
   Genes: Cbei_4595

9. CYTDK8
   cytd + dutp → cmp + dudp + h  (cytoplasm)
   Genes: Cbei_2856 or Cbei_4512

10. Nucleoside-diphosphate kinase (ATP:dUDP) (NDPK6), EC 2.7.4.6
   atp + dudp ⇌ adp + dutp  (cytoplasm)
   Genes: Cbei_4232

11. DUTP diphosphatase (DUTPDP), EC 3.6.1.-, 3.6.1.23, 3.6.1.9
   dutp + h2o → dump + h + ppi  (cytoplasm)
   Genes: Cbei_0656

12. 5'-nucleotidase (dUMP) (NTD1), EC 3.1.3.5, 3.1.3.89
   dump + h2o → duri + pi  (cytoplasm)
   Genes: Cbei_0402 or Cbei_2809

13. Deoxyuridine kinase (ATP:Deoxyuridine) (DURIK1), EC 2.7.1.145, 2.7.1.21
   atp + duri → adp + dump + h  (cytoplasm)
   Genes: Cbei_0402 or Cbei_2809

14. URIDK2
   atp + dump ⇌ adp + dudp  (cytoplasm)
   Genes: Cbei_0113 or Cbei_1515

15. Deoxyuridine phosphorylase (DURIPP), EC 2.4.2.1, 2.4.2.2, 2.4.2.3
   duri + pi → 2dr1p + ura  (cytoplasm)
   Genes: Cbei_3125 or Cbei_4142

16. PYNP2
   pi + uri ⇌ r1p + ura  (cytoplasm)
   Genes: Cbei_3129

17. Uracil phosphoribosyltransferase (UPPRT), EC 2.4.2.9
   prpp + ura → ppi + ump  (cytoplasm)
   Genes: Cbei_0408 or Cbei_1596

18. 5'-nucleotidase (UMP) (NTD2), EC 3.1.3.5
   h2o + ump → pi + uri  (cytoplasm)
   Genes: Cbei_1007 or Cbei_0635

19. Uridine kinase  ATPUridine (URIK1), EC 2.7.1.213, 2.7.1.48
   atp + uri → adp + h + ump  (cytoplasm)
   Genes: Cbei_2856 or Cbei_4512 or Cbei_1559

20. UMP kinase (UMPK), EC 2.7.4.14, 2.7.4.22, 2.7.4.4
   atp + ump ⇌ adp + udp  (cytoplasm)
   Genes: Cbei_2764 or Cbei_4066 or Cbei_2544

21. Uridine kinase (GTP:Uridine) (URIK2), EC 2.7.1.48
   gtp + uri → gdp + h + ump  (cytoplasm)
   Genes: Cbei_2856 or Cbei_4512 or Cbei_1560

22. Uridine kinase (ITP:Uridine) (URIK3), EC 2.7.1.48
   itp + uri → h + idp + ump  (cytoplasm)
   Genes: Cbei_2856 or Cbei_4512

23. URIK4
   uri + utp → h + udp + ump  (cytoplasm)
   Genes: Cbei_2856 or Cbei_4512

24. URIK5
   datp + uri → dadp + h + ump  (cytoplasm)
   Genes: Cbei_2856 or Cbei_4512

25. URIK6
   dttp + uri → dtdp + h + ump  (cytoplasm)
   Genes: Cbei_2856 or Cbei_4512

26. DTMP kinase (DTMPK), EC 2.7.4.12, 2.7.4.13, 2.7.4.9
   atp + dtmp ⇌ adp + dtdp  (cytoplasm)
   Genes: Cbei_0113 or Cbei_1515

27. Nucleoside-diphosphate kinase (ATP:dTDP) (NDPK4), EC 2.7.4.6
   atp + dtdp ⇌ adp + dttp  (cytoplasm)
   Genes: Cbei_4232

28. CYTDK6
   cytd + dttp → cmp + dtdp + h  (cytoplasm)
   Genes: Cbei_2856 or Cbei_4512

29. URIK7
   dctp + uri → dcdp + h + ump  (cytoplasm)
   Genes: Cbei_2856 or Cbei_4512

30. URIK8
   dutp + uri → dudp + h + ump  (cytoplasm)
   Genes: Cbei_2856 or Cbei_4512

31. URIK9
   dgtp + uri → dgdp + h + ump  (cytoplasm)
   Genes: Cbei_1559 or Cbei_2856 or Cbei_4512

32. Nucleoside triphosphate pyrophosphorylase (dctp) (NTPP3), EC 3.6.1.12, 3.6.1.65, 3.6.1.9
   dctp + h2o → dcmp + h + ppi  (cytoplasm)
   Genes: Cbei_0090 or Cbei_2775

33. Cytidylate kinase (dCMP) (CYTK2), EC 2.7.4.13, 2.7.4.14, 2.7.4.25
   atp + dcmp → adp + dcdp  (cytoplasm)
   Genes: Cbei_2544 or Cbei_2764 or Cbei_4067

34. DCMP deaminase (DCMPDA), EC 3.5.4.12
   dcmp + h + h2o → dump + nh4  (cytoplasm)
   Genes: Cbei_0409

35. 5'-nucleotidase (dCMP) (NTD3), EC 3.1.3.5, 3.1.3.89
   dcmp + h2o → dcyt + pi  (cytoplasm)
   Genes: Cbei_1007 or Cbei_0636

36. Deoxycytidine deaminase (DCYTD), EC 3.5.4.5
   dcyt + h + h2o → duri + nh4  (cytoplasm)
   Genes: Cbei_3128 or Cbei_3434

37. Thioredoxin reductase (NADPH) (TRDR), EC 1.6.4.5, 1.8.1.9
   h + nadph + trdox → nadp + trdrd  (cytoplasm)
   Genes: Cbei_2681 or Cbei_3328 or Cbei_0778 or Cbei_0124

38. Ribonucleoside-diphosphate reductase (CDP) (RNDR3), EC 1.17.4.1
   cdp + trdrd → dcdp + h2o + trdox  (cytoplasm)
   Genes: Cbei_0194 or Cbei_0197

39. Ribonucleoside-diphosphate reductase (UDP) (RNDR4), EC 1.17.4.1
   trdrd + udp → dudp + h2o + trdox  (cytoplasm)
   Genes: Cbei_0194 or Cbei_0195

40. Ribonucleoside triphosphate reductase  UTP (RNTR4), EC 1.17.4.2
   trdrd + utp → dutp + h2o + trdox  (cytoplasm)
   Genes: Cbei_0068

41. Ribonucleoside-triphosphate reductase (CTP) (flavodoxin) (RNTR3c)
   ctp + fldrd → dctp + fldox + h2o  (cytoplasm)
   Genes: Cbei_0068

42. CTP synthase (glutamine) (CTPS2), EC 6.3.4.2
   atp + gln-L + h2o + utp → adp + ctp + glu-L + 2 h + pi  (cytoplasm)
   Genes: Cbei_0398

43. CYTDK9
   cytd + utp → cmp + h + udp  (cytoplasm)
   Genes: Cbei_1559 or Cbei_2856 or Cbei_4512

44. Nucleoside-diphosphate kinase (ATP:UDP) (NDPK2), EC 2.7.4.6
   atp + udp ⇌ adp + utp  (cytoplasm)
   Genes: Cbei_4232

45. Ribonucleoside-triphosphate reductase (UTP) (flavodoxin) (RNTR4c)
   fldrd + utp → dutp + fldox + h2o  (cytoplasm)
   Genes: Cbei_0068

46. Dihydoorotic acid dehydrogenase (quinone8) (DHORD2)
   dhor-S + q8 → orot + q8h2  (cytoplasm)
   Genes: Cbei_1005

47. Orotate phosphoribosyltransferase (ORPT), EC 2.4.2.10
   orot5p + ppi ⇌ orot + prpp  (cytoplasm)
   Genes: Cbei_1006

48. Dihydroorotic acid (menaquinone-8) (DHORD5)
   dhor-S + mqn8 → mql8 + orot  (cytoplasm)
   Genes: Cbei_1005

49. Dihydroorotase (DHORTS), EC 3.5.2.3
   dhor-S + h2o ⇌ cbasp + h  (cytoplasm)
   Genes: Cbei_1002

50. Dihydropyrimidinase (dihydrothymine) (DHPM2), EC 3.5.2.2
   56dthm + h2o ⇌ 3uib + h  (cytoplasm)
   Genes: Cbei_1942 or Cbei_1970

51. 5'-nucleotidase (CMP) (NTD4), EC 3.1.3.5, 3.1.3.91
   cmp + h2o → cytd + pi  (cytoplasm)
   Genes: Cbei_1007 or Cbei_0637

52. Cytidine deaminase (CYTD), EC 3.5.4.5
   cytd + h + h2o → nh4 + uri  (cytoplasm)
   Genes: Cbei_3128 or Cbei_3434

53. ATP:cytidine 5'-phosphotransferase (CYTDK1), EC 2.7.1.213, 2.7.1.48
   atp + cytd → adp + cmp + h  (cytoplasm)
   Genes: Cbei_2856 or Cbei_4512

54. Cytidine kinase (GTP) (CYTDK2), EC 2.7.1.213, 2.7.1.48
   cytd + gtp → cmp + gdp + h  (cytoplasm)
   Genes: Cbei_2856 or Cbei_4512

55. CYTDK3
   cytd + itp → cmp + h + idp  (cytoplasm)
   Genes: Cbei_2856 or Cbei_4512

56. CYTDK4
   cytd + datp → cmp + dadp + h  (cytoplasm)
   Genes: Cbei_2856 or Cbei_4512

57. CYTDK5
   cytd + dgtp → cmp + dgdp + h  (cytoplasm)
   Genes: Cbei_2856 or Cbei_4512

58. Orotidine-5'-phosphate decarboxylase (OMPDC), EC 4.1.1.23
   h + orot5p → co2 + ump  (cytoplasm)
   Genes: Cbei_1003 or Cbei_4647

59. UABIHL
   3aib + co2 + nh4 → 3uib + 2 h + h2o  (cytoplasm)
   Genes: Cbei_1944

60. 5'-nucleotidase (dTMP) (NTD5), EC 3.1.3.35, 3.1.3.5, 3.1.3.89
   dtmp + h2o → pi + thymd  (cytoplasm)
   Genes: Cbei_1007 or Cbei_0638

61. Thymidine kinase (ATP:thymidine) (TMDK1), EC 2.7.1.145, 2.7.1.21
   atp + thymd → adp + dtmp + h  (cytoplasm)
   Genes: Cbei_0402 or Cbei_2809